MNXR206352: reaction in the MetaNetX namespace

Reaction: PMF [side 1] + Phenylalanyl-Tryptophanyl-Leucine [side 1] = PMF [side 2] + Phenylalanyl-Tryptophanyl-Leucine [side 2]
Mass and charge balanced. Transport between compartments.
Compounds:
- PMF (MNXM01; mnx:PMF), H, charge 1, SMILES [H+]
- Phenylalanyl-Tryptophanyl-Leucine (MNXM1560724; vmhM:phetrpleu), C26H32N4O4, charge 0, SMILES CC(C)CC(N=C(O)C(CC1=CNC2=CC=CC=C12)N=C(O)C(N)CC1=CC=CC=C1)C(=O)O

The same reaction in each source database:
- VMH PHETRPLEUt: h [extracellular] + Phenylalanyl-Tryptophanyl-Leucine [extracellular] => h [cytosol] + Phenylalanyl-Tryptophanyl-Leucine [cytosol]
